Reaction: H2O + NADP+ + Nonanal <-> H+ + NADPH + Nonanoate (SABIO-RK)
MetaNetX Reaction: MNXR133376

Homo sapiens: aldehyde dehydrogenase [NAD(P)+] (EC 1.2.1.5).
  - Nonanal + H2O + NADP+ => H+ + Nonanoate + NADPH; rate law Michaelis-Menten; recombinant; pH 8, 25 °C; Vmax 1.223e-05 ± 7.333e-07 mol s^-1 g^-1, concentration(Nonanal) 0 to 5e-06 M, Km(Nonanal) 5e-07 ± 2e-07 M, concentration(NADP+) 0.0025 M